Text mining of the figure suggests these Homo sapiens genes: TNF, RELA, CD4

Caption: Inflammatory factors: friends or foes? Inflammatory factors in acute and chronic inflammation play opposite roles in tumor progression by affecting the TME. These inflammatory factors transfer information into the cell through signaling pathways. The most common pathways involved include mitogen-activated protein kinases (MAPK), Janus kinase (JAK)-STAT, and NF-κB pathways. Treg, regulatory T cell; MDSC, myeloid-derived suppressor cell
Paper: The role of inflammatory factors in the tumor microenvironment of pancreatic cancer. Yuzhang Yuan, et al. Front Immunol. 2025;16(NA). PMC12423100, F3
Pathway figure: Inflammatory factors: friends or foes?
